# PAS_FragB_0075 regulon

Organism: Komagataella phaffii GS115
Source: YEASTRACT+
Targets: 523 genes: 0 with DNA binding evidence, 523 with expression evidence, 0 with both
Sign: positive means that the factor raises the gene's expression

RNA-seq - wt vs TF overexpression (indirect evidence; PMID 30464212). Strain CBS7435. Condition: Exponential growth phase cells grown in YP medium. Genes negatively regulated (28):
PAS_chr1-3_0114, PAS_chr1-3_0168, PAS_chr1-1_0003, PAS_chr1-1_0071, PAS_chr1-1_0149, PAS_chr1-1_0310, PAS_chr1-1_0456, PAS_chr1-4_0020, PAS_chr1-4_0226, PAS_chr1-4_0397, PAS_chr1-4_0449, PAS_chr1-4_0530, PAS_FragB_0024, PAS_chr2-1_0490, PAS_chr2-1_0546, PAS_chr2-1_0558, PAS_chr2-2_0279, PAS_chr2-2_0160, PAS_chr3_0005, PAS_chr3_0591, PAS_chr3_0605, PAS_chr3_0757, PAS_chr3_0980, PAS_chr4_0171, PAS_chr4_0238,
PAS_chr4_0467, PAS_chr4_0858, PAS_chr4_0893

RNA-seq analysis - WT vs TF Deletion (indirect evidence; PMID 30464212). Strain CBS7435. Condition: Pellets from the samples collected during the exponential growth phase were resuspended in 1 mL TRI Reagent. Cells were disrupted by glass beads using a ribolyser for 40s at 5.5 ms-1. Transcription factor gene deletion. Genes negatively regulated (4):
PAS_chr1-3_0218, PAS_chr1-1_0381, PAS_chr2-2_0202, PAS_chr3_0625

RNA-seq - wt vs TF overexpression (indirect evidence; PMID 30464212). Strain Komagataella phaffii CBS7435. Condition: M2 medium: exponential growth phase cells. Genes positively regulated (3):
PAS_chr1-1_0219, PAS_chr4_0107, PAS_FragD_0014

RNA-seq analysis - WT vs TF Deletion (indirect evidence; PMID 30464212). Strain CBS7435. Condition: Pellets from the samples collected during the exponential growth phase were resuspended in 1 mL TRI Reagent. Cells were disrupted by glass beads using a ribolyser for 40s at 5.5 ms-1. Transcription factor gene deletion. Genes positively regulated (2):
PAS_chr1-1_0332, PAS_chr2-1_0090

RNA-seq analysis - TF Over-expression vs WT (indirect evidence; PMID 30464212). Strain CBS7435. Condition: Pellets from the samples collected during the exponential growth phase were resuspended in 1 mL TRI Reagent. Cells were disrupted by glass beads using a ribolyser for 40s at 5.5 ms-1. Transcription factor gene overexpression. Genes negatively regulated (1):
PAS_chr2-1_0090

RNA-seq analysis - TF Over-expression vs WT (indirect evidence; PMID 30464212). Strain CBS7435. Condition: Pellets from the samples collected during the exponential growth phase were resuspended in 1 mL TRI Reagent. Cells were disrupted by glass beads using a ribolyser for 40s at 5.5 ms-1. Transcription factor gene overexpression. Genes positively regulated (1):
PAS_chr3_0625

RNA-seq - wt vs TF deletion mutant (indirect evidence; PMID 30464212). Strain Komagataella phaffii CBS7435. Condition: M2 medium: exponential growth phase cells. Genes positively regulated (2):
PAS_FragD_0014, PAS_c034_0026

RNA-seq - wt vs TF deletion mutant (indirect evidence; PMID 30464212). Strain Komagataella phaffii CBS7435. Condition: M2 medium: exponential growth phase cells. Genes negatively regulated (1):
PAS_c034_0032

RNA-seq - wt vs TF mutant (indirect evidence; PMID 30464212). Strain CBS7435. Condition: Exponential growth phase cells grown in YP medium. Genes positively regulated (183):
PAS_chr1-3_0018, PAS_chr1-3_0044, PAS_chr1-3_0114, PAS_chr1-3_0152, PAS_chr1-3_0153, PAS_chr1-3_0168, PAS_chr1-3_0252, PAS_chr1-3_0274, PAS_chr1-1_0037, PAS_chr1-1_0072, PAS_chr1-1_0077, PAS_chr1-1_0103, PAS_chr1-1_0117, PAS_chr1-1_0482, PAS_chr1-1_0207, PAS_chr1-1_0216, PAS_chr1-1_0229, PAS_chr1-1_0237, PAS_chr1-1_0258, PAS_chr1-1_0310, PAS_chr1-1_0352, PAS_chr1-1_0499, PAS_chr1-1_0393, PAS_chr1-1_0415, PAS_chr1-1_0418,
PAS_chr1-1_0428, PAS_chr1-1_0451, PAS_chr1-1_0456, PAS_chr1-4_0042, PAS_chr1-4_0047, PAS_chr1-4_0654, PAS_chr1-4_0069, PAS_chr1-4_0080, PAS_chr1-4_0092, PAS_chr1-4_0140, PAS_chr1-4_0661, PAS_chr1-4_0263, PAS_chr1-4_0665, PAS_chr1-4_0697, PAS_chr1-4_0666, PAS_chr1-4_0292, PAS_chr1-4_0667, PAS_chr1-4_0301, PAS_chr1-4_0393, PAS_chr1-4_0421, PAS_chr1-4_0472, PAS_chr1-4_0530, PAS_chr1-4_0538, PAS_chr1-4_0545, PAS_chr1-4_0592,
PAS_chr1-4_0593, PAS_chr1-4_0597, PAS_chr1-4_0607, PAS_chr1-4_0645, PAS_FragB_0002, PAS_FragB_0024, PAS_FragB_0075, PAS_FragB_0039, PAS_FragB_0054, PAS_chr2-1_0006, PAS_chr2-1_0016, PAS_chr2-1_0055, PAS_chr2-1_0098, PAS_chr2-1_0814, PAS_chr2-1_0174, PAS_chr2-1_0178, PAS_chr2-1_0188, PAS_chr2-1_0292, PAS_chr2-1_0309, PAS_chr2-1_0314, PAS_chr2-1_0315, PAS_chr2-1_0331, PAS_chr2-1_0345, PAS_chr2-1_0893, PAS_chr2-1_0350,
PAS_chr2-1_0367, PAS_chr2-1_0407, PAS_chr2-1_0437, PAS_chr2-1_0452, PAS_chr2-1_0471, PAS_chr2-1_0472, PAS_chr2-1_0526, PAS_chr2-1_0558, PAS_chr2-1_0627, PAS_chr2-1_0643, PAS_chr2-1_0668, PAS_chr2-1_0881, PAS_chr2-1_0729, PAS_chr2-1_0768, PAS_chr2-1_0770, PAS_chr2-2_0417, PAS_chr2-2_0397, PAS_chr2-2_0338, PAS_chr2-2_0332, PAS_chr2-2_0295, PAS_chr2-2_0290, PAS_chr2-2_0279, PAS_chr2-2_0271, PAS_chr2-2_0257, PAS_chr2-2_0228,
PAS_chr2-2_0470, PAS_chr2-2_0167, PAS_chr2-2_0162, PAS_chr2-2_0114, PAS_chr2-2_0461, PAS_chr2-2_0107, PAS_chr2-2_0455, PAS_chr2-2_0454, PAS_chr2-2_0057, PAS_chr2-2_0034, PAS_chr3_0008, PAS_chr3_0014, PAS_chr3_0015, PAS_chr3_0017, PAS_chr3_0082, PAS_chr3_0083, PAS_chr3_0100, PAS_chr3_0132, PAS_chr3_0164, PAS_chr3_0176, PAS_chr3_1171, PAS_chr3_0284, PAS_chr3_0289, PAS_chr3_0290, PAS_chr3_0302,
PAS_chr3_0329, PAS_chr3_0380, PAS_chr3_0383, PAS_chr3_0403, PAS_chr3_0404, PAS_chr3_0412, PAS_chr3_0427, PAS_chr3_1191, PAS_chr3_0493, PAS_chr3_0494, PAS_chr3_0496, PAS_chr3_0529, PAS_chr3_0565, PAS_chr3_0570, PAS_chr3_0591, PAS_chr3_0597, PAS_chr3_0635, PAS_chr3_0648, PAS_chr3_0649, PAS_chr3_0686, PAS_chr3_0777, PAS_chr3_0826, PAS_chr3_0841, PAS_chr3_0842, PAS_chr3_0847,
PAS_chr3_0854, PAS_chr3_1228, PAS_chr3_0869, PAS_chr3_0928, PAS_chr3_1256, PAS_chr3_1127, PAS_chr4_0028, PAS_chr4_0915, PAS_chr4_0065, PAS_chr4_0096, PAS_chr4_0108, PAS_chr4_0124, PAS_chr4_0171, PAS_chr4_0177, PAS_chr4_0198, PAS_chr4_0238, PAS_chr4_0254, PAS_chr4_0290, PAS_chr4_0313, PAS_chr4_0351, PAS_chr4_0951, PAS_chr4_0467, PAS_chr4_0470, PAS_chr4_0970, PAS_chr4_0540,
PAS_chr4_0595, PAS_chr4_0623, PAS_chr4_0624, PAS_chr4_0981, PAS_chr4_0723, PAS_chr4_0810, PAS_chr4_0811, PAS_FragD_0009

RNA-seq - wt vs TF overexpression (indirect evidence; PMID 30464212). Strain CBS7435. Condition: Exponential growth phase cells grown in YP medium. Genes positively regulated (157):
PAS_chr1-3_0028, PAS_chr1-3_0046, PAS_chr1-3_0047, PAS_chr1-3_0068, PAS_chr1-3_0136, PAS_chr1-3_0153, PAS_chr1-3_0226, PAS_chr1-3_0230, PAS_chr1-3_0234, PAS_chr1-3_0264, PAS_chr1-1_0002, PAS_chr1-1_0050, PAS_chr1-1_0072, PAS_chr1-1_0141, PAS_chr1-1_0219, PAS_chr1-1_0399, PAS_chr1-1_0406, PAS_chr1-1_0409, PAS_chr1-1_0433, PAS_chr1-1_0439, PAS_chr1-1_0447, PAS_chr1-4_0006, PAS_chr1-4_0047, PAS_chr1-4_0654, PAS_chr1-4_0130,
PAS_chr1-4_0150, PAS_chr1-4_0153, PAS_chr1-4_0160, PAS_chr1-4_0213, PAS_chr1-4_0215, PAS_chr1-4_0217, PAS_chr1-4_0249, PAS_chr1-4_0253, PAS_chr1-4_0292, PAS_chr1-4_0297, PAS_chr1-4_0312, PAS_chr1-4_0367, PAS_chr1-4_0392, PAS_chr1-4_0393, PAS_chr1-4_0394, PAS_chr1-4_0424, PAS_chr1-4_0458, PAS_chr1-4_0561, PAS_chr1-4_0632, PAS_FragB_0075, PAS_chr2-1_0016, PAS_chr2-1_0055, PAS_chr2-1_0072, PAS_chr2-1_0086, PAS_chr2-1_0087,
PAS_chr2-1_0112, PAS_chr2-1_0113, PAS_chr2-1_0129, PAS_chr2-1_0178, PAS_chr2-1_0893, PAS_chr2-1_0394, PAS_chr2-1_0402, PAS_chr2-1_0437, PAS_chr2-1_0440, PAS_chr2-1_0472, PAS_chr2-1_0862, PAS_chr2-1_0611, PAS_chr2-1_0868, PAS_chr2-1_0639, PAS_chr2-1_0657, PAS_chr2-1_0658, PAS_chr2-1_0660, PAS_chr2-1_0701, PAS_chr2-1_0722, PAS_chr2-1_0768, PAS_chr2-1_0769, PAS_chr2-2_0397, PAS_chr2-2_0391, PAS_chr2-2_0377, PAS_chr2-2_0326,
PAS_chr2-2_0165, PAS_chr2-2_0159, PAS_chr2-2_0145, PAS_chr2-2_0138, PAS_chr2-2_0137, PAS_chr2-2_0112, PAS_chr2-2_0048, PAS_chr2-2_0036, PAS_chr2-2_0021, PAS_chr3_0014, PAS_chr3_0039, PAS_chr3_0082, PAS_chr3_0085, PAS_chr3_0188, PAS_chr3_0225, PAS_chr3_1169, PAS_chr3_0253, PAS_chr3_0349, PAS_chr3_0352, PAS_chr3_0365, PAS_chr3_0412, PAS_chr3_0434, PAS_chr3_0456, PAS_chr3_0471, PAS_chr3_1194,
PAS_chr3_0506, PAS_chr3_0626, PAS_chr3_0648, PAS_chr3_0669, PAS_chr3_0763, PAS_chr3_0772, PAS_chr3_0784, PAS_chr3_0815, PAS_chr3_0826, PAS_chr3_0842, PAS_chr3_1228, PAS_chr3_0861, PAS_chr3_0870, PAS_chr3_1233, PAS_chr3_0899, PAS_chr3_0951, PAS_chr3_1049, PAS_chr3_1111, PAS_chr3_1115, PAS_c131_0021, PAS_chr4_0021, PAS_chr4_0065, PAS_chr4_0150, PAS_chr4_0153, PAS_chr4_0185,
PAS_chr4_0189, PAS_chr4_0202, PAS_chr4_0218, PAS_chr4_0239, PAS_chr4_0240, PAS_chr4_0248, PAS_chr4_0287, PAS_chr4_0314, PAS_chr4_0324, PAS_chr4_0325, PAS_chr4_0330, PAS_chr4_0338, PAS_chr4_0379, PAS_chr4_0405, PAS_chr4_0494, PAS_chr4_0530, PAS_chr4_0541, PAS_chr4_0576, PAS_chr4_0613, PAS_chr4_0619, PAS_chr4_0626, PAS_chr4_0981, PAS_chr4_0686, PAS_chr4_0709, PAS_chr4_0723,
PAS_chr4_0736, PAS_chr4_0808, PAS_chr4_0844, PAS_chr4_0851, PAS_chr4_0857, PAS_chr4_0889, PAS_FragD_0014

RNA-seq - wt vs TF overexpression (indirect evidence; PMID 30464212). Strain Komagataella phaffii CBS7435. Condition: M2 medium: exponential growth phase cells. Genes regulated, sign not stated (187):
PAS_chr1-3_0028, PAS_chr1-3_0046, PAS_chr1-3_0047, PAS_chr1-3_0068, PAS_chr1-3_0114, PAS_chr1-3_0136, PAS_chr1-3_0153, PAS_chr1-3_0168, PAS_chr1-3_0226, PAS_chr1-3_0230, PAS_chr1-3_0234, PAS_chr1-3_0264, PAS_chr1-1_0002, PAS_chr1-1_0003, PAS_chr1-1_0050, PAS_chr1-1_0071, PAS_chr1-1_0072, PAS_chr1-1_0141, PAS_chr1-1_0149, PAS_chr1-1_0310, PAS_chr1-1_0399, PAS_chr1-1_0406, PAS_chr1-1_0409, PAS_chr1-1_0433, PAS_chr1-1_0439,
PAS_chr1-1_0447, PAS_chr1-1_0456, PAS_chr1-4_0006, PAS_chr1-4_0020, PAS_chr1-4_0047, PAS_chr1-4_0052, PAS_chr1-4_0654, PAS_chr1-4_0130, PAS_chr1-4_0150, PAS_chr1-4_0153, PAS_chr1-4_0160, PAS_chr1-4_0213, PAS_chr1-4_0215, PAS_chr1-4_0217, PAS_chr1-4_0226, PAS_chr1-4_0249, PAS_chr1-4_0253, PAS_chr1-4_0292, PAS_chr1-4_0297, PAS_chr1-4_0312, PAS_chr1-4_0367, PAS_chr1-4_0392, PAS_chr1-4_0393, PAS_chr1-4_0394, PAS_chr1-4_0397,
PAS_chr1-4_0424, PAS_chr1-4_0449, PAS_chr1-4_0458, PAS_chr1-4_0460, PAS_chr1-4_0530, PAS_chr1-4_0561, PAS_FragB_0024, PAS_FragB_0075, PAS_chr2-1_0016, PAS_chr2-1_0055, PAS_chr2-1_0072, PAS_chr2-1_0086, PAS_chr2-1_0087, PAS_chr2-1_0112, PAS_chr2-1_0113, PAS_chr2-1_0129, PAS_chr2-1_0168, PAS_chr2-1_0178, PAS_chr2-1_0313, PAS_chr2-1_0893, PAS_chr2-1_0394, PAS_chr2-1_0402, PAS_chr2-1_0437, PAS_chr2-1_0440, PAS_chr2-1_0472,
PAS_chr2-1_0490, PAS_chr2-1_0546, PAS_chr2-1_0558, PAS_chr2-1_0862, PAS_chr2-1_0611, PAS_chr2-1_0868, PAS_chr2-1_0639, PAS_chr2-1_0657, PAS_chr2-1_0658, PAS_chr2-1_0660, PAS_chr2-1_0701, PAS_chr2-1_0722, PAS_chr2-1_0768, PAS_chr2-1_0769, PAS_chr2-2_0397, PAS_chr2-2_0391, PAS_chr2-2_0377, PAS_chr2-2_0326, PAS_chr2-2_0279, PAS_chr2-2_0165, PAS_chr2-2_0160, PAS_chr2-2_0159, PAS_chr2-2_0145, PAS_chr2-2_0138, PAS_chr2-2_0137,
PAS_chr2-2_0112, PAS_chr2-2_0048, PAS_chr2-2_0036, PAS_chr2-2_0021, PAS_chr3_0005, PAS_chr3_0014, PAS_chr3_0039, PAS_chr3_0082, PAS_chr3_0085, PAS_chr3_0188, PAS_chr3_0225, PAS_chr3_1169, PAS_chr3_0253, PAS_chr3_0349, PAS_chr3_1180, PAS_chr3_0352, PAS_chr3_0365, PAS_chr3_0412, PAS_chr3_0434, PAS_chr3_0456, PAS_chr3_0471, PAS_chr3_1194, PAS_chr3_0506, PAS_chr3_0591, PAS_chr3_0605,
PAS_chr3_0626, PAS_chr3_0648, PAS_chr3_0669, PAS_chr3_0757, PAS_chr3_0763, PAS_chr3_0772, PAS_chr3_0784, PAS_chr3_0815, PAS_chr3_0826, PAS_chr3_0842, PAS_chr3_1228, PAS_chr3_0861, PAS_chr3_0870, PAS_chr3_1233, PAS_chr3_0899, PAS_chr3_0951, PAS_chr3_0980, PAS_chr3_1049, PAS_chr3_1111, PAS_chr3_1115, PAS_c131_0021, PAS_chr4_0021, PAS_chr4_0065, PAS_chr4_0150, PAS_chr4_0153,
PAS_chr4_0171, PAS_chr4_0185, PAS_chr4_0189, PAS_chr4_0202, PAS_chr4_0218, PAS_chr4_0238, PAS_chr4_0239, PAS_chr4_0240, PAS_chr4_0248, PAS_chr4_0287, PAS_chr4_0314, PAS_chr4_0324, PAS_chr4_0325, PAS_chr4_0330, PAS_chr4_0338, PAS_chr4_0379, PAS_chr4_0405, PAS_chr4_0467, PAS_chr4_0494, PAS_chr4_0530, PAS_chr4_0541, PAS_chr4_0576, PAS_chr4_0613, PAS_chr4_0619, PAS_chr4_0626,
PAS_chr4_0981, PAS_chr4_0686, PAS_chr4_0709, PAS_chr4_0723, PAS_chr4_0736, PAS_chr4_0808, PAS_chr4_0844, PAS_chr4_0851, PAS_chr4_0857, PAS_chr4_0858, PAS_chr4_0889, PAS_chr4_0893

RNA-seq - wt vs TF mutant (indirect evidence; PMID 30464212). Strain CBS7435. Condition: Exponential growth phase cells grown in YP medium. Genes negatively regulated (189):
PAS_chr1-3_0043, PAS_chr1-3_0293, PAS_chr1-3_0066, PAS_chr1-3_0136, PAS_chr1-3_0151, PAS_chr1-3_0201, PAS_chr1-3_0226, PAS_chr1-3_0229, PAS_chr1-1_0002, PAS_chr1-1_0008, PAS_chr1-1_0009, PAS_chr1-1_0467, PAS_chr1-1_0033, PAS_chr1-1_0035, PAS_chr1-1_0040, PAS_chr1-1_0053, PAS_chr1-1_0104, PAS_chr1-1_0118, PAS_chr1-1_0120, PAS_chr1-1_0161, PAS_chr1-1_0213, PAS_chr1-1_0227, PAS_chr1-1_0256, PAS_chr1-1_0273, PAS_chr1-1_0282,
PAS_chr1-1_0299, PAS_chr1-1_0403, PAS_chr1-1_0433, PAS_chr1-1_0434, PAS_chr1-4_0012, PAS_chr1-4_0040, PAS_chr1-4_0081, PAS_chr1-4_0088, PAS_chr1-4_0126, PAS_chr1-4_0128, PAS_chr1-4_0157, PAS_chr1-4_0193, PAS_chr1-4_0227, PAS_chr1-4_0249, PAS_chr1-4_0282, PAS_chr1-4_0329, PAS_chr1-4_0332, PAS_chr1-4_0361, PAS_chr1-4_0367, PAS_chr1-4_0410, PAS_chr1-4_0432, PAS_chr1-4_0484, PAS_chr1-4_0517, PAS_chr1-4_0526, PAS_chr1-4_0691,
PAS_chr1-4_0621, PAS_FragB_0007, PAS_FragB_0019, PAS_FragB_0031, PAS_FragB_0065, PAS_FragB_0066, PAS_chr2-1_0072, PAS_chr2-1_0077, PAS_chr2-1_0093, PAS_chr2-1_0094, PAS_chr2-1_0125, PAS_chr2-1_0149, PAS_chr2-1_0186, PAS_chr2-1_0213, PAS_chr2-1_0237, PAS_chr2-1_0276, PAS_chr2-1_0279, PAS_chr2-1_0308, PAS_chr2-1_0330, PAS_chr2-1_0349, PAS_chr2-1_0351, PAS_chr2-1_0832, PAS_chr2-1_0402, PAS_chr2-1_0418, PAS_chr2-1_0429,
PAS_chr2-1_0863, PAS_chr2-1_0617, PAS_chr2-1_0628, PAS_chr2-1_0635, PAS_chr2-1_0661, PAS_chr2-1_0878, PAS_chr2-1_0694, PAS_chr2-1_0700, PAS_chr2-1_0701, PAS_chr2-1_0707, PAS_chr2-1_0722, PAS_chr2-1_0767, PAS_chr2-1_0774, PAS_chr2-1_0785, PAS_chr2-2_0442, PAS_chr2-2_0407, PAS_chr2-2_0495, PAS_chr2-2_0395, PAS_chr2-2_0391, PAS_chr2-2_0387, PAS_chr2-2_0362, PAS_chr2-2_0334, PAS_chr2-2_0324, PAS_chr2-2_0318, PAS_chr2-2_0299,
PAS_chr2-2_0289, PAS_chr2-2_0259, PAS_chr2-2_0476, PAS_chr2-2_0208, PAS_chr2-2_0200, PAS_chr2-2_0199, PAS_chr2-2_0190, PAS_chr2-2_0185, PAS_chr2-2_0131, PAS_chr2-2_0128, PAS_chr2-2_0127, PAS_chr2-2_0115, PAS_chr2-2_0075, PAS_chr2-2_0013, PAS_chr3_0023, PAS_chr3_0030, PAS_chr3_0075, PAS_chr3_0134, PAS_chr3_0184, PAS_chr3_0217, PAS_chr3_0227, PAS_chr3_0230, PAS_chr3_0253, PAS_chr3_0260, PAS_chr3_0261,
PAS_chr3_0298, PAS_chr3_0322, PAS_chr3_0331, PAS_chr3_0344, PAS_chr3_0393, PAS_chr3_0419, PAS_chr3_0440, PAS_chr3_0540, PAS_chr3_0558, PAS_chr3_0567, PAS_chr3_0568, PAS_chr3_0578, PAS_chr3_0579, PAS_chr3_0581, PAS_chr3_0586, PAS_chr3_0646, PAS_chr3_0660, PAS_chr3_0708, PAS_chr3_0758, PAS_chr3_0823, PAS_chr3_0831, PAS_chr3_0918, PAS_chr3_0966, PAS_chr3_0971, PAS_chr3_0996,
PAS_chr3_1002, PAS_chr3_1011, PAS_chr3_1083, PAS_chr3_1254, PAS_c131_0021, PAS_chr4_0033, PAS_chr4_0151, PAS_chr4_0158, PAS_chr4_0269, PAS_chr4_0287, PAS_chr4_0293, PAS_chr4_0295, PAS_chr4_0307, PAS_chr4_0308, PAS_chr4_0316, PAS_chr4_0320, PAS_chr4_0324, PAS_chr4_0330, PAS_chr4_0368, PAS_chr4_0377, PAS_chr4_0404, PAS_chr4_0405, PAS_chr4_0431, PAS_chr4_0481, PAS_chr4_0488,
PAS_chr4_0587, PAS_chr4_0617, PAS_chr4_0627, PAS_chr4_0686, PAS_chr4_0726, PAS_chr4_0731, PAS_chr4_0764, PAS_chr4_0808, PAS_chr4_0819, PAS_chr4_0844, PAS_chr4_0878, PAS_chr4_0879, PAS_chr4_0902, PAS_FragD_0005

RNA-seq - wt vs TF deletion mutant (indirect evidence; PMID 30464212). Strain Komagataella phaffii CBS7435. Condition: M2 medium: exponential growth phase cells. Genes regulated, sign not stated (375):
PAS_chr1-3_0043, PAS_chr1-3_0044, PAS_chr1-3_0293, PAS_chr1-3_0066, PAS_chr1-3_0114, PAS_chr1-3_0136, PAS_chr1-3_0151, PAS_chr1-3_0152, PAS_chr1-3_0153, PAS_chr1-3_0168, PAS_chr1-3_0201, PAS_chr1-3_0226, PAS_chr1-3_0229, PAS_chr1-3_0252, PAS_chr1-3_0274, PAS_chr1-1_0002, PAS_chr1-1_0008, PAS_chr1-1_0009, PAS_chr1-1_0467, PAS_chr1-1_0033, PAS_chr1-1_0035, PAS_chr1-1_0037, PAS_chr1-1_0040, PAS_chr1-1_0053, PAS_chr1-1_0072,
PAS_chr1-1_0077, PAS_chr1-1_0103, PAS_chr1-1_0104, PAS_chr1-1_0117, PAS_chr1-1_0118, PAS_chr1-1_0120, PAS_chr1-1_0161, PAS_chr1-1_0482, PAS_chr1-1_0207, PAS_chr1-1_0213, PAS_chr1-1_0216, PAS_chr1-1_0227, PAS_chr1-1_0229, PAS_chr1-1_0237, PAS_chr1-1_0256, PAS_chr1-1_0258, PAS_chr1-1_0273, PAS_chr1-1_0282, PAS_chr1-1_0299, PAS_chr1-1_0310, PAS_chr1-1_0352, PAS_chr1-1_0499, PAS_chr1-1_0393, PAS_chr1-1_0403, PAS_chr1-1_0407,
PAS_chr1-1_0415, PAS_chr1-1_0418, PAS_chr1-1_0428, PAS_chr1-1_0433, PAS_chr1-1_0434, PAS_chr1-1_0451, PAS_chr1-1_0456, PAS_chr1-4_0002, PAS_chr1-4_0012, PAS_chr1-4_0040, PAS_chr1-4_0042, PAS_chr1-4_0047, PAS_chr1-4_0654, PAS_chr1-4_0080, PAS_chr1-4_0081, PAS_chr1-4_0088, PAS_chr1-4_0092, PAS_chr1-4_0126, PAS_chr1-4_0128, PAS_chr1-4_0140, PAS_chr1-4_0157, PAS_chr1-4_0193, PAS_chr1-4_0661, PAS_chr1-4_0227, PAS_chr1-4_0249,
PAS_chr1-4_0263, PAS_chr1-4_0665, PAS_chr1-4_0697, PAS_chr1-4_0282, PAS_chr1-4_0666, PAS_chr1-4_0292, PAS_chr1-4_0667, PAS_chr1-4_0301, PAS_chr1-4_0329, PAS_chr1-4_0332, PAS_chr1-4_0361, PAS_chr1-4_0367, PAS_chr1-4_0393, PAS_chr1-4_0410, PAS_chr1-4_0421, PAS_chr1-4_0432, PAS_chr1-4_0472, PAS_chr1-4_0484, PAS_chr1-4_0517, PAS_chr1-4_0526, PAS_chr1-4_0530, PAS_chr1-4_0538, PAS_chr1-4_0545, PAS_chr1-4_0691, PAS_chr1-4_0592,
PAS_chr1-4_0593, PAS_chr1-4_0597, PAS_chr1-4_0607, PAS_chr1-4_0621, PAS_chr1-4_0645, PAS_FragB_0002, PAS_FragB_0007, PAS_FragB_0019, PAS_FragB_0024, PAS_FragB_0031, PAS_FragB_0075, PAS_FragB_0039, PAS_FragB_0054, PAS_FragB_0065, PAS_FragB_0066, PAS_chr2-1_0006, PAS_chr2-1_0016, PAS_chr2-1_0055, PAS_chr2-1_0072, PAS_chr2-1_0077, PAS_chr2-1_0093, PAS_chr2-1_0094, PAS_chr2-1_0098, PAS_chr2-1_0125, PAS_chr2-1_0149,
PAS_chr2-1_0814, PAS_chr2-1_0168, PAS_chr2-1_0174, PAS_chr2-1_0178, PAS_chr2-1_0186, PAS_chr2-1_0188, PAS_chr2-1_0192, PAS_chr2-1_0213, PAS_chr2-1_0237, PAS_chr2-1_0276, PAS_chr2-1_0279, PAS_chr2-1_0292, PAS_chr2-1_0308, PAS_chr2-1_0309, PAS_chr2-1_0314, PAS_chr2-1_0315, PAS_chr2-1_0330, PAS_chr2-1_0331, PAS_chr2-1_0345, PAS_chr2-1_0893, PAS_chr2-1_0350, PAS_chr2-1_0351, PAS_chr2-1_0367, PAS_chr2-1_0832, PAS_chr2-1_0402,
PAS_chr2-1_0407, PAS_chr2-1_0418, PAS_chr2-1_0429, PAS_chr2-1_0437, PAS_chr2-1_0452, PAS_chr2-1_0472, PAS_chr2-1_0526, PAS_chr2-1_0558, PAS_chr2-1_0863, PAS_chr2-1_0617, PAS_chr2-1_0627, PAS_chr2-1_0628, PAS_chr2-1_0635, PAS_chr2-1_0643, PAS_chr2-1_0661, PAS_chr2-1_0668, PAS_chr2-1_0878, PAS_chr2-1_0694, PAS_chr2-1_0700, PAS_chr2-1_0701, PAS_chr2-1_0707, PAS_chr2-1_0722, PAS_chr2-1_0881, PAS_chr2-1_0729, PAS_chr2-1_0767,
PAS_chr2-1_0768, PAS_chr2-1_0770, PAS_chr2-1_0774, PAS_chr2-1_0785, PAS_chr2-2_0442, PAS_chr2-2_0417, PAS_chr2-2_0407, PAS_chr2-2_0495, PAS_chr2-2_0397, PAS_chr2-2_0395, PAS_chr2-2_0391, PAS_chr2-2_0387, PAS_chr2-2_0362, PAS_chr2-2_0338, PAS_chr2-2_0334, PAS_chr2-2_0332, PAS_chr2-2_0324, PAS_chr2-2_0318, PAS_chr2-2_0299, PAS_chr2-2_0295, PAS_chr2-2_0290, PAS_chr2-2_0289, PAS_chr2-2_0279, PAS_chr2-2_0271, PAS_chr2-2_0259,
PAS_chr2-2_0257, PAS_chr2-2_0476, PAS_chr2-2_0228, PAS_chr2-2_0208, PAS_chr2-2_0200, PAS_chr2-2_0199, PAS_chr2-2_0190, PAS_chr2-2_0185, PAS_chr2-2_0470, PAS_chr2-2_0167, PAS_chr2-2_0162, PAS_chr2-2_0131, PAS_chr2-2_0128, PAS_chr2-2_0127, PAS_chr2-2_0115, PAS_chr2-2_0114, PAS_chr2-2_0461, PAS_chr2-2_0107, PAS_chr2-2_0075, PAS_chr2-2_0455, PAS_chr2-2_0454, PAS_chr2-2_0057, PAS_chr2-2_0052, PAS_chr2-2_0034, PAS_chr2-2_0013,
PAS_chr2-2_0011, PAS_chr3_0008, PAS_chr3_0014, PAS_chr3_0023, PAS_chr3_0030, PAS_chr3_0075, PAS_chr3_0082, PAS_chr3_0083, PAS_chr3_0089, PAS_chr3_0100, PAS_chr3_0132, PAS_chr3_0134, PAS_chr3_0164, PAS_chr3_0176, PAS_chr3_0217, PAS_chr3_0227, PAS_chr3_0230, PAS_chr3_0253, PAS_chr3_1171, PAS_chr3_0260, PAS_chr3_0261, PAS_chr3_0284, PAS_chr3_0287, PAS_chr3_0289, PAS_chr3_0290,
PAS_chr3_0298, PAS_chr3_0302, PAS_chr3_0322, PAS_chr3_0329, PAS_chr3_0331, PAS_chr3_0344, PAS_chr3_0380, PAS_chr3_0383, PAS_chr3_0393, PAS_chr3_0403, PAS_chr3_0404, PAS_chr3_0412, PAS_chr3_0419, PAS_chr3_0427, PAS_chr3_0440, PAS_chr3_1191, PAS_chr3_0493, PAS_chr3_0494, PAS_chr3_0496, PAS_chr3_0529, PAS_chr3_0540, PAS_chr3_0558, PAS_chr3_0565, PAS_chr3_0567, PAS_chr3_0568,
PAS_chr3_0570, PAS_chr3_0578, PAS_chr3_0579, PAS_chr3_0581, PAS_chr3_0586, PAS_chr3_0591, PAS_chr3_0597, PAS_chr3_0635, PAS_chr3_0646, PAS_chr3_0648, PAS_chr3_0649, PAS_chr3_0660, PAS_chr3_0686, PAS_chr3_0708, PAS_chr3_0758, PAS_chr3_0777, PAS_chr3_0823, PAS_chr3_0826, PAS_chr3_0831, PAS_chr3_0841, PAS_chr3_0842, PAS_chr3_0847, PAS_chr3_0854, PAS_chr3_1228, PAS_chr3_0869,
PAS_chr3_0918, PAS_chr3_0928, PAS_chr3_0966, PAS_chr3_0971, PAS_chr3_0996, PAS_chr3_1002, PAS_chr3_1011, PAS_chr3_1083, PAS_chr3_1254, PAS_chr3_1256, PAS_chr3_1127, PAS_c131_0021, PAS_chr4_0028, PAS_chr4_0033, PAS_chr4_0915, PAS_chr4_0065, PAS_chr4_0096, PAS_chr4_0108, PAS_chr4_0124, PAS_chr4_0151, PAS_chr4_0158, PAS_chr4_0171, PAS_chr4_0177, PAS_chr4_0198, PAS_chr4_0238,
PAS_chr4_0933, PAS_chr4_0254, PAS_chr4_0269, PAS_chr4_0287, PAS_chr4_0290, PAS_chr4_0293, PAS_chr4_0295, PAS_chr4_0307, PAS_chr4_0308, PAS_chr4_0313, PAS_chr4_0316, PAS_chr4_0320, PAS_chr4_0324, PAS_chr4_0330, PAS_chr4_0351, PAS_chr4_0368, PAS_chr4_0951, PAS_chr4_0377, PAS_chr4_0404, PAS_chr4_0405, PAS_chr4_0431, PAS_chr4_0467, PAS_chr4_0470, PAS_chr4_0481, PAS_chr4_0488,
PAS_chr4_0970, PAS_chr4_0540, PAS_chr4_0587, PAS_chr4_0595, PAS_chr4_0617, PAS_chr4_0623, PAS_chr4_0624, PAS_chr4_0627, PAS_chr4_0633, PAS_chr4_0981, PAS_chr4_0686, PAS_chr4_0723, PAS_chr4_0726, PAS_chr4_0731, PAS_chr4_0764, PAS_chr4_0808, PAS_chr4_0810, PAS_chr4_0811, PAS_chr4_0819, PAS_chr4_0844, PAS_chr4_0878, PAS_chr4_0879, PAS_chr4_0902, PAS_FragD_0009, PAS_FragD_0005

Systematic name: PAS_FragB_0075
Product: Lactose regulatory protein
